Triacylglycerol (16:0/18:1(9Z)/16:0) (cpd30569) in ModelSEED biochemistry

Formed in:
- Palmitoyl-CoA + 1,2-Diacyl-sn-glycerol (1-hexadecanoyl,2-(9Z)-octadecenoyl, 16:0/18:1(9Z)) <=> CoA + Triacylglycerol (16:0/18:1(9Z)/16:0) (rxn34805)
- 1,2-Diacyl-sn-glycerol (1-hexadecanoyl,2-(9Z)-octadecenoyl, 16:0/18:1(9Z)) + 1-(11Z)-octadecenoyl,2-hexadecanoyl-sn-glycerol 3-phosphate <=> 1-octadec-11-enoyl-sn-glycerol 3-phosphate + Triacylglycerol (16:0/18:1(9Z)/16:0) (rxn35030)
- 1,2-Diacyl-sn-glycerol (1-hexadecanoyl,2-(9Z)-octadecenoyl, 16:0/18:1(9Z)) + 1-(9Z)-octadecenoyl,2-hexadecanoyl-sn-glycerol 3-phosphate <=> 1-octadec-9-enoyl-sn-glycerol 3-phosphate + Triacylglycerol (16:0/18:1(9Z)/16:0) (rxn35031)
Consumed in:
- H2O + Triacylglycerol (16:0/18:1(9Z)/16:0) <=> H+ + Palmitate + 1,2-Diacyl-sn-glycerol (1-hexadecanoyl,2-(9Z)-octadecenoyl, 16:0/18:1(9Z)) (rxn35099)